Pathway figure: Prioritizing Molecular Biomarkers in Asthma and Respiratory Allergy Using Systems Biology
Paper: Prioritizing Molecular Biomarkers in Asthma and Respiratory Allergy Using Systems Biology. Lucía Cremades-Jimeno, et al. Front Immunol. 2021;12:640791. PMC8081895, F4
Possible Mus musculus genes, matched automatically to the figure's text: Rela, Hal, fa

Caption: Schematic representation of the triggering protein-activation pathway for each disease, using as a target the protein defined as mechanistically highly related to the disease. The proteins that link these pathways with proteins with high mechanistic value for this specific disease appear in yellow. represents the pathway scheme obtained by Pathlinker analysis using the Cytoscape V3.6.1 (https://cytoscape.org/) program. (A) Respiratory Allergy. (B) Allergic Asthma. (C) Non-allergic Asthma.
